Ischemic preconditioning modulates ROS to confer protection in liver ischemia and reperfusion
Ischemic preconditioning modulates ROS to confer protection in liver ischemia and reperfusion. Phillip Bystrom, et al. EXCLI J. 2017;16:483-496. PMC5491905, F2

. In the absence of IPC, reactive oxygen species such as superoxide inhibit HDACs causing hyperacetylation of HMGB1 in the nucleus. In this form HMBG1 translocates to the cytoplasm and eventually enters the extracellular space to coordinate the sterile immune response. (1) IPC exerts its cytoprotective effects by decreasing the amount of superoxide produced intracellularly, thereby disinhibiting HDACs from acting on HMGB1 in the nucleus. HMGB1 is then unable to move into the extracellular space to drive immune activation. (2) The decreased amount of HMGB1 in the vasculature reduces signaling through the NF-kB pathway, thereby suppressing the production of proinflammatory cytokines such as TNF-alpha.

Text mining of the figure suggests these Homo sapiens genes: HDAC4, HDAC6, HDAC1, HDAC3
